Organism: Homo sapiens
Assembly: Heterodimer

Components:
MAX (Protein max, UniProt P61244), 1 copy
MXD1 (Max dimerization protein 1, UniProt Q05195), 1 copy

PDB structures: 1nlw
Evidence: physical interaction evidence used in manual assertion (ECO:0000353); intact:EBI-1244945
References: PMID 30054853, PMID 12553908

Complex: MAD-MAX transcriptional repressor complex
Complex Portal accession: CPX-104

Transcriptional repressor which recognizes an E box hexanucleotide DNA consensus sequence 5'-CACGTG-3' located within gene promoters. Antagonises transcriptional activation by MYC family members by competing for available MAX to form heterodimers, competiing with other heterodimers for E-box-binding sites, and also potentially directly repressing bound genes. MXD family members contain a short conserved amino acid sequence, which directly interacts with the SIN3A (CPX-3321.CPX-3323) or SIN3B (CPX-3322) histone deacetylase co-repressor complexes which mediate gene silencing.

Properties: The C-terminal basic-helix-loop-helix-leucine zipper domain (bHLHZ region) is important for DNA binding with each component of the complex interacting with half of the recognition site. The C-termini of the leucine zipper regions are responsible for heterodimerization.

Gene Ontology: nucleus (GO:0005634); negative regulation of transcription by RNA polymerase II (GO:0000122); Mad-Max complex (GO:0070443); RNA polymerase II core promoter proximal region sequence-specific DNA binding (GO:0000978); DNA-binding transcription repressor activity, RNA polymerase II-specific (GO:0001227)